Trans-4-coumarate biosynthesis in Populus kitakamiensis (Aspen) (Populus sieboldii x Populus grandidentata)

Class: Phenylpropanoid metabolism

Sub-pathway: trans-4-coumarate from trans-cinnamate
Step 1 of 1: Trans-cinnamate 4-monooxygenase, gene CYP73A16, UniProt Q43054, EC 1.14.14.91
  (E)-cinnamate + reduced [NADPH--hemoprotein reductase] + O2 = (E)-4-coumarate + oxidized [NADPH--hemoprotein reductase] + H2O + H(+) [RHEA:10608]
  Cofactors: heme
  Location: Membrane; Single-pass membrane protein
  Function: Catalyzes the first oxidative step of the phenylpropanoid pathway in higher plants by transforming trans-cinnamate into p-coumarate (By similarity). The compounds formed by this pathway are essential components for lignification, pollination, and defense against ultraviolet light, predators and pathogens (By similarity).
  Evidence for the pathway: curator inference
